Candidate Homo sapiens genes, from OCR of the figure and alias matching: CASR, NPS, GRK2, CYP2J2

Caption: Proposed mechanism of CaSR-mediated signaling and mesenteric artery relaxation. Mechanism of CaSR-mediated vasodilation and its regulation by PKC. This signaling pathway uses published data from our laboratory () and the present studies that focused on PKC and Ca2+i. Cytochrome P450 metabolites EET and GEET play a role in CaSR-mediated mesenteric artery relaxation.
Paper: Protein Kinase C Downregulation Enhanced Extracellular Ca2+-Induced Relaxation of Isolated Mesenteric Arteries from Aged Dahl Salt-Sensitive Rats. Samuel O. Odutola, et al. J Pharmacol Exp Ther. 2019 Sep;370(3):427-435. PMC6697777, F7
Pathway figure: CaSR-mediated signaling and mesenteric artery relaxation
